Dilmapimod
KEGG drug group DG01409

Members
  D09602  Dilmapimod (USAN/INN)
  D09603  Dilmapimod tosylate (USAN)
